EC 3.3.2.9: microsomal epoxide hydrolase (BRENDA) (part 2 of 6)
Reaction: 1-(4-methoxyphenyl)-N-methyl-N-[(3-methyloxetan-3-yl)methyl]methanamine + H2O = 2-({[(4-methoxyphenyl)methyl](methyl)amino}methyl)-2-methylpropane-1,3-diol

Guenthner, T.M.; Oesch, F. Identification and characterization of a new epoxide hydrolase from mouse liver microsomes (1983), J. Biol. Chem., 258, 15054-15061.
Organisms: Mus musculus
Natural substrates and products: probably represents an important factor in the control of reactive epoxides
Substrates and products: benzopyrene 4,5-oxide + H2O -> (-)benzopyrene 4,5-dihydrodiol; trans-ethyl styrene oxide + H2O -> ? (trans-beta-ethyl styrene oxide); trans-stilbene oxide + H2O -> ?
KM: 0.01 mM for trans-stilbene oxide
Localisation: microsome (integral microsomal protein)
Source tissue: liver
pH optimum: 6.7 (cytosolic and microsomal enzyme, hydration of trans-beta-ethylstyrene oxide); 7; 7.2 (cytosolic enzyme, hydration of trans-stilbene oxide); 9 (benzopyrene 4,5-oxide, microsomal enzyme)

Chalmers, D.E.; Morgan, J.E.; Elwood, P.Y.; Brown, S. Purification of epoxide hydrolase from mouse liver and properties of its antibody produced from rabbits (1985), Biochem. Soc. Trans., 13, 1153.
Organisms: Mus musculus
Natural substrates and products: the enzyme plays an important role in the metabolism of various xenobiotic compounds including the polycyclic aromatic hydrocarbon carcinogens. It is specifically involved in the formation of the ultimate carcinogen of benzopyrene
Substrates and products: styrene oxide + H2O -> styrene glycol
Source tissue: liver

Bulleid, N.J.; Graham, A.B.; Craft, J.A. Microsomal epoxide hydrolase of rat liver. Purification and characterization of enzyme fractions with different chromatographic characteristics (1986), Biochem. J., 233, 607-611.
Organisms: Rattus norvegicus
Substrates and products: styrene 7,8-oxide + H2O -> styrene glycol; styrene oxide + H2O -> styrene glycol
Inhibitors (-): Lubrol (Lubrol PX; phospholipid reverses the inhibition)
Specific activity: 0.735 µmol/min/mg
Localisation: microsome
Source tissue: liver
Subunits: x * 50000, SDS-PAGE
Molecular weight: 50000 Da (x * 50000, SDS-PAGE)

Papadopoulos, D.; Seidegard, J.; Georgellis, A.; Rydstroem, J. Subcellular distribution, catalytic properties and partial purification of epoxide hydrolase in the human adrenal gland (1985), Chem. Biol. Interact., 55, 249-260.
Organisms: Homo sapiens
Substrates and products: androstene oxide + H2O -> ?; cis-stilbene oxide + H2O -> ?; estroxide + H2O -> ?; styrene 7,8-oxide + H2O -> styrene glycol
Activators (+): benzil (stimulates); clotrimazole (stimulates)
Inhibitors (-): 1,1,1-Trichloropropene 2,3-oxide; Cyclohexene oxide
KM: 0.98 mM for styrene 7,8-oxide
Specific activity: 0.121 µmol/min/mg
Localisation: endoplasmic reticulum; microsome
Source tissue: adrenal gland
Subunits: x * 51000, SDS-PAGE
Molecular weight: 51000 Da (x * 51000, SDS-PAGE)
pH optimum: 9.2
Purification: partial

Meijer, J.; Lundqvist, G.; DePierre, J.W. Comparison of the sex and subcellular distributions, catalytic and immunochemical reactivities of hepatic epoxide hydrolases in seven mammalian species (1987), Eur. J. Biochem., 167, 269-279.
Organisms: Cavia porcellus, Cricetinae, Homo sapiens, Mus musculus, Oryctolagus cuniculus, Platyrrhini
Substrates and products: cis-stilbene oxide + H2O -> ? [Cavia porcellus, Mus musculus, Homo sapiens, Oryctolagus cuniculus, Cricetinae]; trans-stilbene oxide + H2O -> ? [Cavia porcellus, Mus musculus, Homo sapiens, Oryctolagus cuniculus, Cricetinae]
Localisation: microsome [Cavia porcellus, Mus musculus, Homo sapiens, Oryctolagus cuniculus, Cricetinae]

Moody, D.E.; Hammock, B.D. Purification of microsomal epoxide hydrolase from liver of rhesus monkey: partial separation of cis- and trans-stilbene oxide hydrolase (1987), Arch. Biochem. Biophys., 258, 156-166.
Organisms: Macaca mulatta
Substrates and products: cis-stilbene oxide + H2O -> ?; trans-stilbene oxide + H2O -> ? (cis-stilbene oxide hydrolase and trans-stilbene hydrolase isoenzymes are not structurally identical)
Inhibitors (-): 1-trichloropropene oxide; 4-Phenylchalcone oxide; Lubrol (Lubrol PX)
Localisation: microsome
Source tissue: liver

Beaune, P.H.; Cresteil, T.; Flinois, J.P.; Leroux, J.P. Hydrophobic chromatography: a one-step method for the purification of human liver microsomal epoxide hydrolase (1988), J. Chromatogr., 426, 169-176.
Organisms: Homo sapiens, Rattus norvegicus
Natural substrates and products: involved in the biotransformation of epoxides produced from either xeno- or endobiotics. The diols produced are generally detoxification products but in several instances, such as 9,10-epoxybenzopyrene-7,8-diol, they are very potent mutagens and possible carcinogens. The enzyme is induced by phenobarbital [Homo sapiens]
Specific activity: 0.0272 µmol/min/mg [Homo sapiens]; 0.0559 µmol/min/mg [Rattus norvegicus]
Localisation: microsome [Homo sapiens, Rattus norvegicus]
Source tissue: liver [Homo sapiens, Rattus norvegicus]
Purification: hydrophobic chromatography: a one-step method [Homo sapiens]; phenobarbital-treated animals [Rattus norvegicus]

Lacourciere, G.M.; Vakharia, V.N.; Tan, C.P.; Morris, D.I.; Edwards, G.H.; Moos, M.; Armstrong, R.N. Interaction of hepatic microsomal epoxide hydrolase derived from a recombinent baculovirus expression system with an azarene oxide and an aziridine substrate analogue (1993), Biochemistry, 32, 2610-2616.
Organisms: Rattus norvegicus
Substrates and products: 1,10-phenanthroline 5,6-oxide + H2O -> ?; phenanthrene-9,10-oxide + H2O -> ?
KM: 0.0055 mM for phenanthrene 9,10-oxide; 0.59 mM for 1,10-phenanthroline 5,6-oxide
kcat: 0.5 s-1 for phenanthrene 9,10-oxide; 53 s-1 for 1,10-phenanthroline 5,6-oxide
Specific activity: 524 µmol/min/mg
Localisation: microsome
Source tissue: liver
Cloning: baculovirus expression system

Debernard, S.; Morisseau, C.; Severson, T.F.; Feng, L.; Wojtasek, H.; Prestwich, G.D.; Hammock, B.D. Expression and characterization of the recombinant juvenile hormone epoxide hydrolase (JHEH) from Manduca sexta (1998), Insect Biochem. Mol. Biol., 28, 409-419.
Organisms: Manduca sexta
Inhibitors (-): (2S,3S)-p-nitrophenyl-glycidol; 4-Phenylchalcone oxide; 5,5'-dithiobis(2-nitrobenzoic acid); Chalcone oxide; omega-bromo-nitro-acetophenone; trichloropropene oxide
Specific activity: 0.0045 µmol/min/mg (enzyme form cytosol); 0.659 µmol/min/mg (enzyme from microsomes)
Localisation: cytosol; microsome
Subunits: x * 50000, SDS-PAGE
Molecular weight: 50000 Da (x * 50000, SDS-PAGE)
pH optimum: 8.5-9
pH range: 7-9.5 (pH 7.0: about 35% of maximal activity, pH 9.5: about 70% of maximal activity)
Cloning: baculovirus expression system
Names used: JH epoxide hydrolase; JHEH; juvenile hormone epoxide hydrolase

Ariyoshi, N.; Tanaka, M.; Ishii, Y.; Oguri, K. Purification and characterization of dog liver microsomal epoxide hydrolase (1994), J. Biochem., 115, 985-990.
Organisms: Canis lupus familiaris
Substrates and products: 7-glycidoxycoumarin + H2O -> ?
Activators (+): Isoquinoline (stimulates); Metyrapone (stimulates)
Inhibitors (-): 1,1,1-Trichloropropene 2,3-oxide; 2-Bromo-4'-nitroacetophenone; Cyclohexene oxide
KM: 0.17 mM for 7-glycidoxycoumarin
Specific activity: 1.98 µmol/min/mg
pH optimum: 8
pH range: 7-10 (pH 7.0: about 60% of maximal activity, pH 10.0: about 25% of maximal activity)

Touhara, K.; Prestwich, G.D. Juvenile hormone epoxide hydrolase. Photoaffinity labeling, purification, and characterization from tobacco hornworm eggs (1993), J. Biol. Chem., 268, 19604-19609.
Organisms: Manduca sexta
Natural substrates and products: the enzyme may play a significant role in the secondary metabolism of juvenile hormone acid generated by juvenile hormone esterase
Substrates and products: juvenile hormone I + H2O -> ?; juvenile hormone II + H2O -> ?; juvenile hormone III + H2O -> ?
Inhibitors (-): 1,1,1-trifluoro-2-propanone; 5,5'-dithiobis(2-nitrobenzoic acid)
KM: 0.00028 mM for juvenile hormone III; 0.00055 mM for juvenile hormone II; 0.00061 mM for juvenile hormone I
kcat: 0.08 s-1 for juvenile hormone III
Specific activity: 0.0083 µmol/min/mg
Localisation: cytosol; membrane; microsome
Source tissue: egg
Subunits: x * 50000, SDS-PAGE
Molecular weight: 50000 Da (x * 50000, SDS-PAGE)
pH optimum: 7.5-8.5
Thermal stability: 90 °C (1 min, complete loss of activity)

Taura, K.i.; Yamada, H.; Naito, E.; Ariyoshi, N.; Mori, M.a.; Oguri, K. Activation of microsomal epoxide hydrolase by interaction with cytochromes P450: kinetic analysis of the association and substrate-specific activation of epoxide hydrolase function (2002), Arch. Biochem. Biophys., 402, 275-280.
Organisms: Rattus norvegicus
Activators (+): cytochrome P450 (activation of microsomal epoxide hydrolase by interaction with cytochromes P450)
Localisation: microsome
Source tissue: liver
Names used: mEH

Summerer, S.; Hanano, A.; Utsumi, S.; Arand, M.; Schuber, F.; Blee, E. Stereochemical features of the hydrolysis of 9,10-epoxystearic acid catalysed by plant and mammalian epoxide hydrolases (2002), Biochem. J., 366, 471-480.
Organisms: Apium graveolens, Glycine max, Musa x paradisiaca, Rattus norvegicus, Solanum tuberosum, Nicotiana tabacum, Oryza sativa, Triticum aestivum, Zea mays
Protein: var. rapaceum [Apium graveolens]; var. samsun, infected with Tobacco mosaic virus [Nicotiana tabacum]; var. rosa marchetti [Oryza sativa]; var. kamut [Triticum aestivum]; var. blizzar [Zea mays]
Reaction and mechanism: cis-stilbene oxide + H2O = (1R,2R)-1,2-diphenylethane-1,2-diol (reaction mechanism, catalytic triad) [Rattus norvegicus, Triticum aestivum, Zea mays, Solanum tuberosum, Nicotiana tabacum, Glycine max, Apium graveolens, Oryza sativa, Musa x paradisiaca]
Substrates and products: cis-(9R,10S)-epoxystearic acid + H2O -> threo-(9R,10R)-dihydroxystearic acid + threo-(9S,10S)-dihydroxystearic acid (product: enantioselective production of 80% (9R,10R)-diol and 20% (9S,10S)-diol) [Rattus norvegicus]; cis-(9R,10S)-epoxystearic acid + H2O -> threo-(9R,10R)-dihydroxystearic acid + threo-(9S,10S)-dihydroxystearic acid (product: enantioselective production of 84% (9R,10R)-diol and 16% (9S,10S)-diol) [Zea mays]; cis-(9R,10S)-epoxystearic acid methyl ester + H2O -> threo-(9R,10R)-dihydroxystearic acid methyl ester + threo-(9S,10S)-dihydroxystearic acid methyl ester (product: enantioselective production of 79% (9R,10R)-diol and 21% (9S,10S)-diol) [Rattus norvegicus]; cis-(9R,10S)-epoxystearic acid methyl ester + H2O -> threo-(9R,10R)-dihydroxystearic acid methyl ester + threo-(9S,10S)-dihydroxystearic acid methyl ester (product: enantioselective production of 83% (9R,10R)-diol and 17% (9S,10S)-diol) [Zea mays]; cis-(9S,10R)-epoxystearic acid + H2O -> threo-(9R,10R)-dihydroxystearic acid + threo-(9S,10S)-dihydroxystearic acid (product: enantioselective production of 39% (9R,10R)-diol and 61% (9S,10S)-diol) [Rattus norvegicus]; cis-(9S,10R)-epoxystearic acid + H2O -> threo-(9R,10R)-dihydroxystearic acid + threo-(9S,10S)-dihydroxystearic acid (product: enantioselective production of 52% (9R,10R)-diol and 48% (9S,10S)-diol) [Zea mays]; cis-(9S,10R)-epoxystearic acid methyl ester + H2O -> threo-(9R,10R)-dihydroxystearic acid methyl ester + threo-(9S,10S)-dihydroxystearic acid methyl ester (product: enantioselective production of 48% (9R,10R)-diol and 52% (9S,10S)-diol) [Rattus norvegicus]; cis-(9S,10R)-epoxystearic acid methyl ester + H2O -> threo-(9R,10R)-dihydroxystearic acid methyl ester + threo-(9S,10S)-dihydroxystearic acid methyl ester (product: enantioselective production of 68% (9R,10R)-diol and 32% (9S,10S)-diol) [Zea mays]; enantioselectivity with fatty acid epoxide substrates [Rattus norvegicus, Triticum aestivum, Zea mays, Solanum tuberosum, Nicotiana tabacum, Glycine max, Apium graveolens, Oryza sativa, Musa x paradisiaca]; racemic cis-9,10-epoxystearic acid + H2O -> threo-(9R,10R)-dihydroxystearic acid + threo-(9S,10S)-dihydroxystearic acid (30% enantioselective (9S,10S)-cis-diol production) [Apium graveolens]; racemic cis-9,10-epoxystearic acid + H2O -> threo-(9R,10R)-dihydroxystearic acid + threo-(9S,10S)-dihydroxystearic acid (59% enantioselective (9S,10S)-cis-diol production) [Triticum aestivum]; racemic cis-9,10-epoxystearic acid + H2O -> threo-(9R,10R)-dihydroxystearic acid + threo-(9S,10S)-dihydroxystearic acid (63.5% enantioselective (9S,10S)-cis-diol production) [Musa x paradisiaca]; racemic cis-9,10-epoxystearic acid + H2O -> threo-(9R,10R)-dihydroxystearic acid + threo-(9S,10S)-dihydroxystearic acid (74% enantioselective (9S,10S)-cis-diol production) [Oryza sativa]; racemic cis-9,10-epoxystearic acid + H2O -> threo-(9R,10R)-dihydroxystearic acid + threo-(9S,10S)-dihydroxystearic acid (90% enantioselective (9S,10S)-cis-diol production by the constitutive enzyme, 86% by the pathogen-induced enzyme) [Solanum tuberosum]; racemic cis-9,10-epoxystearic acid + H2O -> threo-(9R,10R)-dihydroxystearic acid + threo-(9S,10S)-dihydroxystearic acid (94% enantioselective (9S,10S)-cis-diol production) [Nicotiana tabacum, Glycine max]; styrene oxide + H2O -> 1-phenylethane-1,2-diol (recombinant enzyme, low activity) [Glycine max]
Activators (+): pathogens induce enzyme expression [Solanum tuberosum]
KM: kinetics [Rattus norvegicus, Triticum aestivum, Zea mays, Solanum tuberosum, Nicotiana tabacum, Glycine max, Apium graveolens, Oryza sativa, Musa x paradisiaca]
Localisation: cytosol [Rattus norvegicus]; soluble [Triticum aestivum, Zea mays, Solanum tuberosum, Nicotiana tabacum, Glycine max, Apium graveolens, Oryza sativa, Musa x paradisiaca]
Source tissue: fruit pulp [Musa x paradisiaca]; leaf (harvested 7 days after inoculation with Erypsiphe graminis) [Nicotiana tabacum]; liver [Rattus norvegicus]; root [Apium graveolens]; seedling [Triticum aestivum, Zea mays, Oryza sativa]; tuber [Solanum tuberosum]
Subunits: dimer (mainly, in solution, recombinant enzyme, mass spectrometry) [Glycine max]; monomer or dimer [Apium graveolens]
Molecular weight: 31000 Da (gel filtration, 2 peaks) [Apium graveolens]; 62000 Da (gel filtration, 2 peaks) [Apium graveolens]; 64000 Da (gel filtration) [Zea mays]
pH optimum: 5.5-8 (broad maximum, recombinant enzyme) [Glycine max]; 7.4 (assay at) [Rattus norvegicus, Triticum aestivum, Zea mays, Solanum tuberosum, Nicotiana tabacum, Apium graveolens, Oryza sativa, Musa x paradisiaca]
Temperature optimum: 26 °C (assay at) [Rattus norvegicus, Triticum aestivum, Zea mays, Solanum tuberosum, Nicotiana tabacum, Glycine max, Apium graveolens, Oryza sativa, Musa x paradisiaca]
Cloning: expression of His-tagged enzyme in Saccharomyces cerevisiae strain WA6, the N-terminal His-tag reduces enzyme activity by 75%, therefore a C-terminal His-tag is used [Glycine max]
Purification: preparation of cytosolic fraction by ultracentrifugation [Triticum aestivum, Solanum tuberosum, Nicotiana tabacum, Oryza sativa, Musa x paradisiaca]; recombinant His-tagged enzyme from Saccharomyces cerevisiae strain WA6 by nickel affinity chromatography [Glycine max]; to homogeneity from root cytosol [Apium graveolens]; to homogeneity from seedling cytosol [Zea mays]
Names used: see also 3.1.3.76 [Glycine max]; SEH [Rattus norvegicus, Triticum aestivum, Zea mays, Solanum tuberosum, Nicotiana tabacum, Glycine max, Apium graveolens, Oryza sativa, Musa x paradisiaca]

Li, C.; Liu, Q.; Song, X.; Ding, D.; Ji, A.; Qu, Y. Epoxide hydrolase-catalyzed resolution of ethyl 3-phenylglycidate using whole cells of Pseudomonas sp (2003), Biotechnol. Lett., 25, 2113-2116.
Organisms: Pseudomonas sp., Pseudomonas sp. BZS21
Substrates and products: racemic ethyl 3-phenylglycidate + H2O -> (2R,3S)-ethyl 3-phenylglycidate (product: production of (2R,3S)-ethyl 3-phenylglycidate with 95% enantiomeric excess and 26% yield in 12 h from 0.2% (w/v) of the racemat) [Pseudomonas sp., Pseudomonas sp. BZS21]
Activators (+): maximal activity with dimethyl formamide as co-solvent, effects of solvents on enzyme activity, overview [Pseudomonas sp.]
Source tissue: culture condition:styrene oxide-grown cell [Pseudomonas sp.]; culture condition:styrene-grown cell [Pseudomonas sp.]
pH optimum: 8 (assay at) [Pseudomonas sp.]
Temperature optimum: 30 °C (assay at) [Pseudomonas sp.]
Application: synthesis (the enantioselective enzyme is useful in production of chiral substances, e.g. production of (2R,3S)-ethyl 3-phenylglycidate with 95% enantiomeric excess and 26% yield in 12 h from 0.2% (w/v) of the racemat by whole cells of Pseudomonas sp. strain BZS21, maximal activity with dimethyl formamide as co-solvent) [Pseudomonas sp.]

Kronenburg, N.A.E.; de Bont, J.A.M. Effects of detergents on specific activity and enantioselectivity of the epoxide hydrolase from Rhodotorula glutinis (2001), Enzyme Microb. Technol., 28, 210-217.
Organisms: Rhodotorula glutinis
Substrates and products: (R)-1,2-epoxyhexane + H2O -> n-2-hydroxyhexanol; (R)-styrene oxide + H2O -> (1R)-1-phenylethane-1,2-diol; (S)-1,2-epoxyhexane + H2O -> n-2-hydroxyhexanol; (S)-styrene oxide + H2O -> 1,2-diphenylethane-1,2-diol
Activators (+): CHAPS (stimulates, increases the enantiomeric ratio of activity with R-enantiomer to S-enantiomer of 1,2-epoxyhexane and styrene oxide); Digitonin (stimulates, increases the enantiomeric ratio of activity with R-enantiomer to S-enantiomer of 1,2-epoxyhexane and styrene oxide); dodecyl maltoside (stimulates, increases the enantiomeric ratio of activity with R-enantiomer to S-enantiomer of 1,2-epoxyhexane and styrene oxide); Non-idet P40 (stimulates); octyl-glucoside (stimulates, increases the enantiomeric ratio of activity with R-enantiomer to S-enantiomer of 1,2-epoxyhexane and styrene oxide); sucrose monolaurate (stimulates, increases the enantiomeric ratio of activity with R-enantiomer to S-enantiomer of 1,2-epoxyhexane and styrene oxide); Thesit (stimulates, increases the enantiomeric ratio of activity with R-enantiomer to S-enantiomer of 1,2-epoxyhexane and styrene oxide); Triton X-100 (stimulates); Zwittergent 3-12 (stimulates, increases the enantiomeric ratio of activity with R-enantiomer to S-enantiomer of 1,2-epoxyhexane and styrene oxide)
Specific activity: 0.196 µmol/min/mg
Localisation: membrane

Taniai, K.; Inceoglu, A.B.; Yukuhiro, K.; Hammock, B.D. Characterization and cDNA cloning of a clofibrate-inducible microsomal epoxide hydrolase in Drosophila melanogaster (2003), Eur. J. Biochem., 270, 4696-4705.
Organisms: Drosophila melanogaster
Protein: Jheh2 (Q7KB18)
Natural substrates and products: the enzyme in Drosophila melanogaster is involved in xenobiotic biotransformation, but not in juvenile hormone metabolism
Substrates and products: cis-stilbene oxide + H2O -> 1,2-diphenylethane-1,2-diol; trans-stilbene oxide + H2O -> 1,2-diphenylethane-1,2-diol
Localisation: microsome
Source tissue: larva
Cloning: expression using a baculovirus expression system

DuTeaux, S.B.; Newman, J.W.; Morisseau, C.; Fairbairn, E.A.; Jelks, K.; Hammock, B.D.; Miller, M.G. Epoxide hydrolases in the rat epididymis: possible roles in xenobiotic and endogenous fatty acid metabolism (2004), Toxicol. Sci., 78, 187-195.
Organisms: Rattus norvegicus
Substrates and products: cis-stilbene oxide + H2O -> (+)-(1R,2R)-1,2-diphenylethane-1,2-diol
Specific activity: 0.00019 µmol/min/mg (epididymis microsomes); 0.00051 µmol/min/mg (testis microsomes); 0.0057 µmol/min/mg (liver microsomes)
Localisation: membrane; microsome
Source tissue: epididymis (caput, corpus, cauda); kidney; liver; spermatid; testis
Subunits: x * 50000, SDS-PAGE
Molecular weight: 50000 Da (x * 50000, SDS-PAGE)
Names used: mEH

Morisseau, C.; Hammock, B.D. Epoxide hydrolases: mechanisms, inhibitor designs, and biological roles (2005), Annu. Rev. Pharmacol. Toxicol., 45, 311-333.
Organisms: Homo sapiens, Mus musculus, Rattus norvegicus
Reaction and mechanism: cis-stilbene oxide + H2O = (1R,2R)-1,2-diphenylethane-1,2-diol (two step mechanism with formation of of a hydroxyl-alkyl-enzyme intermediate, catalytic triad) [Mus musculus, Rattus norvegicus]; cis-stilbene oxide + H2O = (1R,2R)-1,2-diphenylethane-1,2-diol (two step mechanism with formation of of a hydroxyl-alkyl-enzyme intermediate, the catalytic triad is Asp226-His431-Glu404 with polarizing residues Tyr299 and Tyr374) [Homo sapiens]
Natural substrates and products: 16,17-epoxyandrost-4-en-3-one + H2O -> 16,17-dihydroxyandrost-4-en-3-one (high activity) [Mus musculus, Homo sapiens, Rattus norvegicus]; the enzyme is involved in xenobiotic metabolism and detoxification, e.g. of 1,3-butadiene oxide, styrene oxide, and benzo[a]pyrene-4,5-oxide [Rattus norvegicus]; the enzyme is involved in xenobiotic metabolism and detoxification, e.g. of 1,3-butadiene oxide, styrene oxide, and benzo[a]pyrene-4,5-oxide, enzyme deficiency leads to acute and severe phenytoin toxicity in vivo, the enzyme is involved in transport of bile acids in the liver [Homo sapiens]; the enzyme is involved in xenobiotic metabolism and detoxification, e.g. of 1,3-butadiene oxide, styrene oxide, and benzo[a]pyrene-4,5-oxide, the enzyme is important in sexual development [Mus musculus]
Substrates and products: cis-stilbene oxide + H2O -> (+)-(1R,2R)-1,2-diphenylethane-1,2-diol [Mus musculus, Homo sapiens]; cis-stilbene oxide + H2O -> (1R,2R)-1,2-diphenylethane-1,2-diol [Rattus norvegicus]; mEH prefers mono- and cis-substituted epoxides, low but highly enantioselective activity with epoxy fatty acids [Homo sapiens]; mEH prefers mono- and cis-substituted epoxides, low but highly enantioselective activity with epoxy fatty acids, the enzyme acts as an antiestrogen binding site subunit [Mus musculus, Rattus norvegicus]
Inhibitors (-): elaidamide (mixed inhibition type) [Homo sapiens, Mus musculus, Rattus norvegicus]; trichloropropene oxide [Homo sapiens, Mus musculus, Rattus norvegicus]; urea derivatives [Homo sapiens, Mus musculus, Rattus norvegicus]
Ki: 0.00007 mM for elaidamide (pH 7.4) [Homo sapiens]
KM: kinetics [Mus musculus, Homo sapiens, Rattus norvegicus]
Localisation: membrane (orientation of the enzyme depends on the membrane type) [Mus musculus, Homo sapiens, Rattus norvegicus]; microsome [Mus musculus, Homo sapiens, Rattus norvegicus]; plasma membrane (in liver) [Mus musculus, Homo sapiens, Rattus norvegicus]; smooth endoplasmic reticulum (in liver) [Mus musculus, Homo sapiens, Rattus norvegicus]
Source tissue: liver [Mus musculus, Homo sapiens, Rattus norvegicus]; wide tissue distribution [Mus musculus, Homo sapiens, Rattus norvegicus]
Variants: mEH knockout mice are less sensitive to the carcinogenic activity of 7,12-dimethylbenz[a]anthracene compared to wild-type mice, but show no altered phenotype [Mus musculus]
Subunits: the enzyme possesses a long N-terminal transmembrane domain of 20 amino acids which acts as an anchor for cellular membranes [Mus musculus, Homo sapiens, Rattus norvegicus]
pH optimum: 8-9 [Homo sapiens]
Application: drug development (the enzyme is a target for inhibitor design) [Mus musculus, Homo sapiens, Rattus norvegicus]
Names used: mEH [Mus musculus, Homo sapiens, Rattus norvegicus]

Levin, W.; Michaud, D.P.; Thomas, P.E.; Jerina, D.M. Distinct rat hepatic microsomal epoxide hydrolases catalyze the hydration of cholesterol 5,6alpha-oxide and certain xenobiotic alkene and arene oxides (1983), Arch. Biochem. Biophys., 220, 485-494.
Organisms: Rattus norvegicus
Protein: male Long Evans rats
Natural substrates and products: the enzyme metabolizes xenobiotic epoxides
Substrates and products: benz[a]anthracene 5,6-oxide + H2O -> 5,6-dihydro-chrysene-5,6-diol; the enzyme is distinct from the microsomal epoxide hydrolase EC 3.3.2.11, which specifically utilizes 5,6alpha-epoxy-5alpha-cholestan-3beta-ol, that is no substrate for EC 3.3.2.9; octene 1,2-oxide + H2O -> octan-1,2-diol; styrene 7,8-oxide + H2O -> 1-phenyl-ethane-1,2-diol
Activators (+): no effect by cholestyramine and clofibrate, phenobarbital and isosafrole induce the enzyme expression, it is also induced by trans-stilbene oxide, gamma-chlordane, Aroclor 1254, and 2-acetylamineo-fluorene in liver microsomes
Inhibitors (-): 5,6alpha-epoxy-5alpha-cholestan-3beta-ol causes down-regulation of the enzyme, no effect by cholestyramine and clofibrate
Localisation: microsome
Source tissue: liver
pH optimum: 9
Temperature optimum: 37 °C (assay at)
Purification: to homogeneity from liver of phenobarbital- and isosafrole-treated rats, separation from the cholesterol 5,6-oxide hydrolase, EC 3.3.2.11, by immunoprecipitation
Names used: microsomal xenobiotic epoxide hydrolase; xenobiotic epoxide hydrolase

Watabe, T.; Ozawa, N.; Ishii, H.; Chiba, K.; Hiratsuka, A. Hepatic microsomal cholesterol epoxide hydrolase: selective inhibition by detergents and separation from xenobiotic epoxide hydrolase (1986), Biochem. Biophys. Res. Commun., 140, 632-637.
Organisms: Mus musculus
Substrates and products: 7-glycidoxycoumarin + H2O -> 7-(1',2'-dihydroxy-3'-propoxy)coumarin (substrate is a stable epoxide)
Activators (+): Emulgen 108 (2fold activation); Lubrol Px (2fold activation); sodium cholate (slight activation); Triton WR-1339 (nearly 2fold activation); Tween 80 (slight activation)
Inhibitors (-): Emulgen 911 (slight inhibition)
Specific activity: 0.0064 µmol/min/mg (liver microsomes)
Localisation: microsome
Source tissue: liver
pH optimum: 7.4 (assay at)
Temperature optimum: 37 °C (assay at)
Purification: partially from liver by micosome preparation, two steps of gel filtration, separation from the cholesterol epoxide hydrolase, EC 3.3.2.11
Names used: XEHase; xenobiotic epoxide hydrolase

Dietze, E.C.; Kuwano, E.; Casa, J.; Hammock, B.D. Inhibition of cytosolic epoxide hydrolase by trans-3-phenylglycidols (1991), Biochem. Pharmacol., 42, 1163-1175.
Organisms: Mus musculus
Protein: Swiss Webster mice
Activators (+): clofibrate induces the enzyme
Inhibitors (-): (1R,2R)-1,2-epoxy-1-phenyl-1-propane (88% inhibition at 0.8 mM); (1S,2S)-1,2-epoxy-1-phenyl-1-propane (89% inhibition at 0.8 mM); (2R,3R)-1-benzyloxy-2,3-epoxy-3-(4-nitrophenyl)propane (9.0% inhibition at 0.1 mM); (2R,3R)-3-(4-nitrophenyl)glycidol (8.2% inhibition at 0.2 mM); (2S,3S)-1-benzyloxy-2,3-epoxy-3-(4-nitrophenyl)propane (11% inhibition at 0.1 mM); (2S,3S)-3-(4-nitrophenyl)glycidol (17% inhibition at 0.2 mM); 7-oxabicyclo[4.1.0]heptane (IC50 is 0.0022 mM); no inhibition by 3-phenylglycidol enantiomers, inhibitor synthesis, overview, inhibition mechanisms, overview
IC50: 0.0022 mM for 7-oxabicyclo[4.1.0]heptane (IC50 is 0.0022 mM)
Localisation: microsome
Source tissue: liver
pH optimum: 9 (assay at)
Temperature optimum: 37 °C (assay at)
Purification: from liver microsomes
Names used: mEH

Astroem, A.; Eriksson, M.; Eriksson, L.C.; Birberg, W.; Pilotti, A.; DePierre, J.W. Subcellular and organ distribution of cholesterol epoxide hydrolase in the rat (1986), Biochim. Biophys. Acta, 882, 359-366.
Organisms: Rattus norvegicus
Protein: male sprague-dawley rats
Natural substrates and products: cis-stilbene oxide + H2O -> (+)-(1R,2R)-1,2-diphenylethane-1,2-diol
Localisation: Golgi apparatus; microsome (slightly higher enzyme activity in smooth compared to rough microsomes); subcellular distribution analysis
Source tissue: brain (very low activity); intestine (epithelium, very low activity); kidney (low activity); liver (highest enzyme activity, specific for); lung (low activity); tissue distribution analysis; spleen (very low activity); testis (low activity)
pH optimum: 7 (assay at)
Temperature optimum: 37 °C (assay at)

Robien, K.; Curtin, K.; Ulrich, C.M.; Bigler, J.; Samowitz, W.; Caan, B.; Potter, J.D.; Slattery, M.L. Microsomal epoxide hydrolase polymorphisms are not associated with colon cancer risk (2005), Cancer Epidemiol. Biomarkers Prev., 14, 1350-1352.
Organisms: Homo sapiens
Natural substrates and products: the enzyme is a phase II biotransformation enzyme which detoxifies epoxides, including carcinogens such as polycyclic aromatic hydrocarbons found in cigarette smoke and cooked meats, enzyme polymorphisms are not associated with colon cancer risk
Localisation: microsome
Variants: H139R (natural genotype, frequency of the polymorphism, the mutant enzyme shows 25% increased activity compared to the wild-type enzyme); genotyping of 3553 humans, enzyme polymorphisms are not associated with colon cancer; Y113H (natural genotype, frequency of the polymorphism, the mutant enzyme shows 40% reduced activity compared to the wild-type enzyme)
Cloning: genotyping of 3553 humans
Names used: mEH

Lin, Y.C.; Wu D.C.; Lee, J.M.; Hsu, H.K.; Kao, E.L.; Yang, C.H.; Wu, M.T. The association between microsomal epoxide hydrolase genotypes and esophageal sqamous-cell-carcinoma in Taiwan: interaction between areca chewing and smoking (2006), Cancer Lett., 237, 281-288.
Organisms: Homo sapiens
Localisation: microsome
Variants: H139R (natural genotype, frequency of the polymorphism, the mutant enzyme shows increased activity compared to the wild-type enzyme); genotyping of 497 humans, enzyme polymorphisms are associated with esophageal squamous-cell-carcinoma, ESCC, and smoking or areca chewing, higher enzyme activity can contribute to lower the risk of cancer development, overview; Y113H (natural genotype, frequency of the polymorphism, the mutant enzyme shows reduced activity compared to the wild-type enzyme)
Cloning: genotyping of 497 humans
Names used: mEH

Oesch, F.; Timms, C.W.; Walker, C.H.; Guenthner, T.M.; Sparrow, A.; Watabe, T.; Wolf, C.R. Existence of multiple forms of microsomal epoxide hydrolases with radically different substrate specificities (1984), Carcinogenesis, 5, 7-9.
Organisms: Oryctolagus cuniculus, Rattus norvegicus
Protein: New Zealand white rabbits [Oryctolagus cuniculus]; male Sprague-Dawley [Rattus norvegicus]
Substrates and products: the enzyme shows a broad substrate specificity, all epoxides with a trisubstituted oxirane ring are no or poor substrates, no activity with 5,6alpha-epoxy-5alpha-cholestan-3beta-ol [Rattus norvegicus, Oryctolagus cuniculus]
Inhibitors (-): 1,1,1-trichloropropene oxide [Oryctolagus cuniculus, Rattus norvegicus]; no inhibition by 5,6alpha-imino-5alpha-cholestane-3beta-ol [Oryctolagus cuniculus, Rattus norvegicus]
Localisation: microsome [Rattus norvegicus, Oryctolagus cuniculus]
Source tissue: liver [Rattus norvegicus, Oryctolagus cuniculus]
Purification: preparation of liver microsomes, separation from the cholesterol 5,6-oxide hydrolase, EC 3.3.2.11, by immunoprecipitation [Rattus norvegicus, Oryctolagus cuniculus]
Names used: EHb [Rattus norvegicus, Oryctolagus cuniculus]

Lacourciere, G.M.; Armstrong, R.N. Microsomal ans soluble epoxide hydrolases are members of the same family of C-X bond hydrolase enzymes (1994), Chem. Res. Toxicol., 7, 121-124.
Organisms: Rattus norvegicus
Reaction and mechanism: cis-stilbene oxide + H2O = (1R,2R)-1,2-diphenylethane-1,2-diol (the catalytic triad is Asp226-His431-Asp352, catalytic mechanism involving an ester intermediate formed by alkylation of an active site carboxyl group)
Localisation: microsome
Subunits: structure analysis, amino acid sequence analysis and comparisons, the enzyme forms an alpha/beta hydrolase fold
Names used: mEH; the enzyme belongs to the family of C-X bond hydrolase enzymes

Bellucci, G.; Chiappe, C.; Ingrosso, G. Kinetics and stereochemistry of the microsomal epoxide hydrolase-catalyzed hydrolysis of cis-stilbene oxides (1994), Chirality, 6, 577-582.
Organisms: Oryctolagus cuniculus
Protein: New Zealand white rabbits
Reaction and mechanism: cis-stilbene oxide + H2O = (1R,2R)-1,2-diphenylethane-1,2-diol (formation of threo-1,2-diphenyl-1,2-ethanediols from all epoxides involving anti-stereospecific opening of the oxirane ring with about 90% preference for the (S)-carbon to give nearly optically pure (R,R)-diols)
Substrates and products: cis-4,4'-dichlorostilbene oxide + H2O -> (1R,2R)-1,2-bis(4-chlorophenyl)ethane-1,2-diol (product: product identification); cis-4,4'-diethylstilbene oxide + H2O -> (1R,2R)-1,2-bis(4-ethylphenyl)ethane-1,2-diol (product: product identification); cis-4,4'-diisopropylstilbene oxide + H2O -> (1R,2R)-1,2-bis(4-isopropylphenyl)ethane-1,2-diol (product: product identification); cis-4,4'-dimethylstilbene oxide + H2O -> (1R,2R)-1,2-bis(4-methylphenyl)ethane-1,2-diol (product: product identification); cis-stilbene oxide + H2O -> (+)-(1R,2R)-1,2-diphenylethane-1,2-diol
KM: kinetics
Localisation: microsome
Source tissue: liver
pH optimum: 7.4 (assay at)
Temperature optimum: 37 °C (assay at)
Purification: partially by microsome preparation
Names used: mEH